Trachelanthamidine (cpd09192) in ModelSEED biochemistry

formula C8H16NO, charge 1, mass 141.0; SMILES OC[C@@H]1CC[NH+]2CCC[C@@H]12; InChIKey LOFDEIYZIAVXHE-YUMQZZPRSA-O

KEGG C12440

Formed in:
- Homospermidine => Trachelanthamidine (rxn04555)
Consumed in:
- Trachelanthamidine => Retronecine (rxn04556)